Extracellular vesicle-mediated activation of phosphoinositide 3-kinase/protein kinase B signaling pathway promotes neuronal survival and neuroprotection
Therapeutic applications of mesenchymal stem cell-derived extracellular vesicles in pain management: A narrative review of emerging evidence and future directions. Sara Akhtar Khan, et al. World J Stem Cells. 2026 Feb 26;18(2). PMC12968799, F3

Extracellular vesicle-mediated activation of phosphoinositide 3-kinase/protein kinase B signaling pathway promotes neuronal survival and neuroprotection. Ligand binding to surface receptors activates phosphoinositide 3-kinase, leading to protein kinase B phosphorylation, upregulation of antiapoptotic proteins, and downregulation of proapoptotic factors. Extracellular vesicle cargo enhances protein kinase B phosphorylation, supporting neuronal survival, synaptic maintenance, and resistance to neurodegenerative stress. EVs: Extracellular vesicles; PI3K: Phosphoinositide 3-kinase; AKT: Protein kinase B

Candidate Homo sapiens genes, from OCR of the figure and alias matching: ANGPT1, ANGPT2, ANGPT4, AREG, BDNF, CSF1, EFNA1, EFNA2, EFNA3, EFNA4, EFNA5, EGF, EREG, FGF1, FGF10, FGF16, FGF17, FGF18, FGF19, FGF2, FGF20, FGF21, FGF22, FGF23, FGF3, FGF4, FGF5, FGF6, FGF7, FGF8, FGF9, FLT3LG, HGF, IGF1, IGF2, INS, KITLG, NGF, NTF3, NTF4, PDGFA, PDGFB, PDGFC, PDGFD, PGF, TGFA, VEGFA, VEGFB, VEGFC, VEGFD, MIR21, PIK3CA, PIK3CB, PIK3CD, PIK3CG, PIK3R3, PIK3R4, PIK3R5, PIK3R6, PIK3R1, PIK3R2, AKT1, AKT2, AKT3, BCL2, BAX, CASP1, CASP2, CASP4, CASP5, CASP6, CASP8, CASP9, CASP10, CASP12, CASP14, CASP3, CASP7
